# GAC1

Organism: Saccharomyces cerevisiae S288C
Source: Gene Ontology annotations (SGD)

Targets (1):
- GLC7 (S000000935), type 1 serine/threonine-protein phosphatase catalytic subunit GLC7: target of protein phosphatase regulator activity, mutant phenotype, PMID 11459182

Regulator gene: S000005704, protein phosphatase regulator GAC1
